Organism: Arabidopsis thaliana (Mouse-ear cress)

Sub-pathway: allantoate from (S)-allantoin
Step 1 of 1: Allantoinase, gene ALN (At4g04955), UniProt Q94AP0, EC 3.5.2.5
  (S)-allantoin + H2O = allantoate + H(+) [RHEA:17029] PMID:23940254
  Cofactors: Zn(2+)

Sub-pathway: glyoxylate from (S)-ureidoglycolate
Step 1 of 1: Ureidoglycolate hydrolase, gene UAH (At5g43600), UniProt Q8VXY9, EC 3.5.1.116
  (S)-ureidoglycolate + H2O + 2 H(+) = glyoxylate + 2 NH4(+) + CO2 [RHEA:19809] PMID:19935661, PMID:25020232
  Cofactors: Mn(2+), Ni(2+), Co(2+)
  Location: Endoplasmic reticulum
  Function: Involved in the catabolism of purine nucleotides. Can use (S)-ureidoglycolate as substrate, but not (R)-ureidoglycolate or allantoate. The sequential activity of AAH, UGLYAH and UAH allows a complete purine breakdown without the intermediate generation of urea.
  Evidence for the pathway: experimental (PMID:19935661, PMID:25020232)

Pathway: (S)-allantoin degradation (nitrogen metabolism) in Arabidopsis thaliana (Mouse-ear cress).
